Reaction: acetyl-CoA + S-methyl-L-cysteine = N-acetyl-S-methyl-L-cysteine + H(+) + CoA
Mass and charge balanced.
Compounds:
- acetyl-CoA (MNXM1104266; chebi:57288), C23H34N7O17P3S, charge -4, SMILES CC(=O)SCCNC(=O)CCNC(=O)[C@H](O)C(C)(C)COP(=O)([O-])OP(=O)([O-])OC[C@H]1O[C@@H](N2C=NC3=C2N=CN=C3N)[C@H](O)[C@@H]1OP(=O)([O-])[O-]
- S-methyl-L-cysteine (MNXM1372308; chebi:133545), C4H9NO2S, charge 0, SMILES CSC[C@H]([NH3+])C(=O)[O-]
- N-acetyl-S-methyl-L-cysteine (MNXM1130032; chebi:194347), C6H10NO3S, charge -1, SMILES CSC[C@H](NC(C)=O)C(=O)[O-]
- H(+) (MNXM1; mnx:PROTON), H, charge 1, SMILES [H+]
- CoA (MNXM727276; chebi:57287), C21H32N7O16P3S, charge -4, SMILES CC(C)(COP(=O)([O-])OP(=O)([O-])OC[C@H]1O[C@@H](N2C=NC3=C2N=CN=C3N)[C@H](O)[C@@H]1OP(=O)([O-])[O-])[C@@H](O)C(=O)NCCC(=O)NCCS

The same reaction in each source database:
- MetaCyc: S-methyl-L-cysteine + acetyl-CoA => N-acetyl-S-methy-L-cysteine + coenzyme A + H+
- Rhea: S-methyl-L-cysteine + acetyl-CoA = N-acetyl-S-methyl-L-cysteine + CoA + H(+)

Names: cysteine-S-conjugate N-acetyltransferase
EC numbers: 2.3.1.80 (cysteine-S-conjugate N-acetyltransferase)
Source identifiers: MetaCyc RXN-23604, Rhea 75523
MetaNetX MNXR202285
